Target: NFKBID
Organism: Homo sapiens
Identifier: Q8NI38
Protein name: NF-kappa-B inhibitor delta

Regulation collected from pathway and interaction resources:
MYC (Myc proto-oncogene protein) inhibits NFKBID [SPIKE; PMID 17093053]
Binding partners, no direction known: C1orf94 [HuRI, IntAct; PMID 25416956, 31515488, 32296183]

Intercellular roles and location: intracellular